Disease: Nocturnal frontal lobe epilepsy
KEGG disease H00807
Category: Nervous system disease

Nocturnal frontal lobe epilepsy (ENFL) is characterized by nocturnal, frequent, brief and stereotypic seizures. Ictal video electroencephalographic (EEG) studies have revealed partial seizures originating from the frontal lobe but also in parts of the insula, suggesting a defect of a broader network. Mutations in CHRNA4, CHRNB2, and CHRNA2, which encodes the alpha4-, beta2-, and alpha2-subunit of neuronal nicotinic acetylcholine receptor, have been reported. These mutations are concentrated in the pore-forming M2 transmembrane segments.

## Genes
  (ENFL1) CHRNA4 (cholinergic receptor nicotinic alpha 4 subunit)
  (ENFL3) CHRNB2 (cholinergic receptor nicotinic beta 2 subunit)
  (ENFL4) CHRNA2 (cholinergic receptor nicotinic alpha 2 subunit)
  (ENFL5) KCNT1 (potassium sodium-activated channel subfamily T member 1)

## Pathways
  Cholinergic synapse (hsa04725)
  Neuroactive ligand signaling (hsa04082)
  Neuroactive ligand-receptor interaction (hsa04080)

## Networks
  Neuroactive ligand signaling (nt06544)

## Subgroups
  Autosomal dominant nocturnal frontal lobe epilepsy

## Classification
  Human diseases in ICD-11 classification > 08 Diseases of the nervous system > Epilepsy or seizures > 8A61  Genetic or presumed genetic syndromes primarily expressed as epilepsy
  Pathway-based classification of diseases > Signal transduction > nt06544  Neuroactive ligand signaling

## Cross-references
  ICD-11: 8A61.4Y
  MeSH: C563930 C579932 C565334 C563679
  OMIM: 600513 605375 610353 615005

## References
  di Corcia G et al. Recent advances on autosomal dominant nocturnal frontal lobe epilepsy: "understanding the nicotinic acetylcholine receptor (nAChR)". Eur J Paediatr Neurol 9:59-66 (2005) PMID:15843070 [description, gene, marker]
  Weber YG and Lerche H. Genetic mechanisms in idiopathic epilepsies. Dev Med Child Neurol 50:648-54 (2008) PMID:18754913 [description, gene]
  Steinlein OK et al. A missense mutation in the neuronal nicotinic acetylcholine receptor alpha 4 subunit is associated with autosomal dominant nocturnal frontal lobe epilepsy. Nat Genet 11:201-3 (1995) PMID:7550350 [CHRNA4]
  De Fusco M et al. The nicotinic receptor beta 2 subunit is mutant in nocturnal frontal lobe epilepsy. Nat Genet 26:275-6 (2000) PMID:11062464 [CHRNB2]
  Aridon P et al. Increased sensitivity of the neuronal nicotinic receptor alpha 2 subunit causes familial epilepsy with nocturnal wandering and ictal fear. Am J Hum Genet 79:342-50 (2006) PMID:16826524 [CHRNA2]
  Heron SE et al. Missense mutations in the sodium-gated potassium channel gene KCNT1 cause severe autosomal dominant nocturnal frontal lobe epilepsy. Nat Genet 44:1188-90 (2012) PMID:23086396 [KCNT1]
